MNXR163964: reaction in the MetaNetX namespace

Reaction: a reduced flavin (MNXM728238) + O2 (MNXM735438) + a 12-hydroxyjasmonyl-L-alpha-amino acid (MNXM742188) = an oxidized flavin (MNXM729100) + a 12-oxojasmonyl-L-alpha-amino acid (MNXM742201) + 2 H2O (WATER)
Not balanced or not checked.

The same reaction in each source database:
- MetaCyc RXN-18491: a 12-hydroxyjasmonoyl-L-amino acid + a reduced [NADPH-hemoprotein reductase] + dioxygen => a 12-oxojasmonoyl-L-amino acid + an oxidized [NADPH-hemoprotein reductase] + 2 H2O
